RPS24
Organism: Homo sapiens

Complexes listed under this subunit:
- HT_DM_Cluster329: NPHS1, RPS24, PRODH2 [Compleat; PMID 22036573]